Regulon: HexR1 regulon
Species: Pseudomonas stutzeri A1501
Database: RegPrecise 3
Biological process: Central carbohydrate metabolism
Effector: 2-keto-3-deoxy-6-phosphogluconate
Regulator family: RpiR
Regulator locus tag: PST_0183
Regulog: HexR1 - Pseudomonadaceae
Regulator type: Transcription factor
Regulation mode: repressor (activator)
Size: 4 genes in 3 operons
Method: comparative genomics reconstruction; positions are relative to the first gene's start codon

Regulated operons:
Operon aceE-aceF
  Sites: CTGTAGTTTTACTACTA at -179 (score 5.6); TTGTAGTAAAACTACAG at -128 (score 6.2)
  aceE (PST_3852): Pyruvate dehydrogenase E1 component (EC 1.2.4.1)
  aceF (PST_3853): Dihydrolipoamide acetyltransferase component of pyruvate dehydrogenase complex (EC 2.3.1.12)
Operon zwf
  Site: CGGTAGTTATACTACAA at -59 (score 5.6)
  zwf (PST_0182): Glucose-6-phosphate 1-dehydrogenase (EC 1.1.1.49)
Operon hexR1
  Site: TTGTAGTATAACTACCG at -195 (score 5.6)
  hexR1 (PST_0183): Central carbohydrate metabolism transcription regulator HexR, RpiR family
